Regulon: PflR regulon
Organism: Streptococcus agalactiae 2603V/R
Source: RegPrecise 3
Regulator type: Transcription factor
Regulation mode: repressor
Size: 3 genes in 2 operons
Method: comparative genomics reconstruction; positions are relative to the first gene's start codon
Biological process: Formate metabolism
Regulator family: DeoR
Regulator locus tag: SAG0326
Regulog: PflR - Streptococcaceae

Regulated operons:
Operon pflA
  Site: TCGTAATTGACTTTGTTACGT at -59 (score 4.8)
  pflA (SAG0325): Pyruvate formate-lyase activating enzyme (EC 1.97.1.4)
Operon pflR-SPy2053
  Site: ACGTAACAAAGTCAATTACGA at -82 (score 5.7)
  pflR (SAG0326): Pyruvate-formate lyase operon transcriptional regulator, DeoR family
  SPy2053 (SAG0327): Predicted transcriptional regulator, DeoR family
